adenylylsulfate---ammonia adenylyltransferase
EC 2.7.7.51
Class: Transferases > Transferring phosphorus-containing groups > Nucleotidyltransferases
Systematic name: adenylyl-sulfate:ammonia adenylyltransferase
Also called: APSAT; adenylylsulfate:ammonia adenylyltransferase

Reaction:
- adenylyl sulfate + NH3 = adenosine 5'-phosphoramidate + sulfate

Reactions in KEGG:
- Adenylyl sulfate + Ammonia <=> Adenosine 5'-phosphoramidate + Sulfate (R01619)

Substrates:
- adenylyl sulfate; NH3

Products:
- adenosine 5'-phosphoramidate; sulfate

History:
- EC 2.7.7.51 created 1982

References:
- Fankhauser H et al. Purification and properties of adenylyl sulphate:ammonia adenylyltransferase from Chlorella catalysing the formation of adenosine 5' -phosphoramidate from adenosine 5' -phosphosulphate and ammonia. Biochem J 195:545-60 (1981) PMID:6274307
